Pathway: retinol metabolism
Organism: Danio rerio (Zebrafish) (Brachydanio rerio)

Class: Cofactor metabolism

Member: Retinol dehydrogenase 10-A, gene rdh10a, UniProt A1L1W4, EC 1.1.1.300
  all-trans-retinol + NADP(+) = all-trans-retinal + NADPH + H(+) [RHEA:25033]
  Location: Microsome membrane; Single-pass membrane protein. Endoplasmic reticulum membrane; Single-pass membrane protein
Member: Retinol dehydrogenase 10-B, gene rdh10b, UniProt Q7T2D1, EC 1.1.1.300
  all-trans-retinol + NADP(+) = all-trans-retinal + NADPH + H(+) [RHEA:25033]
  Location: Microsome membrane; Single-pass membrane protein. Endoplasmic reticulum membrane; Single-pass membrane protein
  Function: Retinol dehydrogenase with a clear preference for NADP. Converts all-trans-retinol to all-trans-retinal. Has no detectable activity towards 11-cis-retinol, 9-cis-retinol and 13-cis-retinol (By similarity).
